# PSD1, phosphatidylserine decarboxylase 1 (Arabidopsis thaliana)

Lipid-related gene in the LIPID MAPS Proteome Database (LMP010829). Gene ID 827373. UniProt Q84V22.

Synonyms: DL4375C; FCAALL.4; phosphatidylserine decarboxylase 1; PSD1
Alternate names: phosphatidylserine decarboxylase 1
EC Number: 4.1.1.65
Summary: Encodes a mitochondrial phosphatidylserine decarboxylase. Expressed mainly in roots and flowers.
Catalytic Activity: Phosphatidyl-L-serine = phosphatidylethanolamine + CO(2).
Cofactor: Name=pyruvoyl group; Xref=ChEBI:CHEBI:45360; Evidence={ECO:0000250};
Disruption Phenotype: No visible phenotype under normal growth conditions. {ECO:0000269 PubMed:17449644}.
Function: Catalyzes the biosynthesis of phosphatidylethanolamine (PE) from phosphatidylserine. Contributes only to a minor proportion of PE production. {ECO:0000269 PubMed:12857846, ECO:0000269 PubMed:17449644}.
Pathway: Phospholipid metabolism; phosphatidylethanolamine biosynthesis; phosphatidylethanolamine from CDP-diacylglycerol: step 2/2.
Similarity: Belongs to the phosphatidylserine decarboxylase family. {ECO:0000305}.
Subcellular Location: Mitochondrion inner membrane {ECO:0000305 PubMed:17449644}; Peripheral membrane protein {ECO:0000305 PubMed:17449644}.
Tissue Specificity: Expressed in roots, leaves, stems and flowers. {ECO:0000269 PubMed:12857846, ECO:0000269 PubMed:17449644}.
KEGG pathways: Glycerophospholipid metabolism; Metabolic pathways
Reactome pathways: Glycerophospholipid biosynthesis; Synthesis of PE
GO function: phosphatidylserine decarboxylase activity (IMP)
GO process: phosphatidylethanolamine biosynthetic process (IEA)
GO component: mitochondrial inner membrane (IEA); mitochondrion (IDA)
Domains: Phosphatidylserine decarboxylase-related